Pathway: polypeptide chain elongation
Organism: Lawsonia intracellularis (strain PHE/MN1-00)

Class: Protein biosynthesis

Member: Elongation factor P, gene efp (LI0067), UniProt Q1MSA2
  Location: Cytoplasm
  Function: Involved in peptide bond synthesis. Stimulates efficient translation and peptide-bond synthesis on native or reconstituted 70S ribosomes in vitro. Probably functions indirectly by altering the affinity of the ribosome for aminoacyl-tRNA, thus increasing their reactivity as acceptors for peptidyl transferase.
  Evidence for the pathway: by sequence model
